MNXR101339: Malate decarboxylating oxidoreductase (decarboxylating)

Reaction: NADH + CO2 + pyruvate = (R)-malate + NAD(+)
Mass and charge balanced.
Compounds:
- NADH (MNXM10; chebi:57945), C21H27N7O14P2, charge -2, SMILES NC(=O)C1=CN([C@@H]2O[C@H](COP(=O)([O-])OP(=O)([O-])OC[C@H]3O[C@@H](N4C=NC5=C4N=CN=C5N)[C@H](O)[C@@H]3O)[C@@H](O)[C@H]2O)C=CC1
- CO2 (MNXM13; chebi:16526), CO2, charge 0, SMILES O=C=O
- pyruvate (MNXM23; chebi:15361), C3H3O3, charge -1, SMILES CC(=O)C(=O)[O-]
- (R)-malate (MNXM1608; chebi:15588), C4H4O5, charge -2, SMILES O=C([O-])C[C@@H](O)C(=O)[O-]
- NAD(+) (MNXM8; chebi:57540), C21H26N7O14P2, charge -1, SMILES NC(=O)C1=CC=C[N+]([C@@H]2O[C@H](COP(=O)([O-])OP(=O)([O-])OC[C@H]3O[C@@H](N4C=NC5=C4N=CN=C5N)[C@H](O)[C@@H]3O)[C@@H](O)[C@H]2O)=C1
EC numbers: 1.1.1.83 (D-malate dehydrogenase (decarboxylating))

The same reaction in each source database:
- BiGG MALDDH (Malate decarboxylating oxidoreductase (decarboxylating)): CO2 CO2 + Nicotinamide adenine dinucleotide - reduced + Pyruvate = D-Malate + Nicotinamide adenine dinucleotide
- KEGG R00215 ((R)-malate:NAD+ oxidoreductase (decarboxylating)): (R)-Malate + NAD+ <=> Pyruvate + CO2 + NADH + H+
- MetaCyc 1.1.1.83-RXN: (R)-malate + NAD+ => pyruvate + NADH + CO2
- Rhea 18365: (R)-malate + NAD(+) = pyruvate + CO2 + NADH
- SABIO-RK 744: NAD+ + D-Malate = Pyruvate + NADH + H+ + CO2
- ModelSEED rxn00160 ((R)-Malate:NAD+ oxidoreductase (decarboxylating); (R)-malate:NAD+ oxidoreductase (decarboxylating); D-malate dehydrogenase; D-malate dehydrogenase (NAD); D-malate dehydrogenase (decarboxylating); D-malic enzyme; R00215; bifunctional L(+)-tartrate dehydrogenase-D(+)-malate (decarboxylating); malate decarboxylating oxidoreductase (decarboxylating)): NAD + D-Malate = NADH + CO2 + Pyruvate
- VMH MALDDH: Nicotinamide adenine dinucleotide + D-Malate => Nicotinamide adenine dinucleotide - reduced + Carbon dioxide + Pyruvate
